TRGC1 (Homo sapiens): relations recorded in Comparative Toxicogenomics Database
Pathway Commons computed the links between genes from records about chemicals. Many just mean that two genes share a chemical or a treatment in the cited papers.

TRGC1 has its expression controlled by NOG [PMID 27188386].
TRGC1 is affected by 17beta-estradiol [PMID 19619570]; 17beta-hydroxy-5alpha-androstan-3-one [PMID 29581250]; 2,3,7,8-tetrachlorodibenzodioxine [PMID 19619570]; CGP 52608 [PMID 28238834]; Selenium [PMID 19244175]; dorsomorphin [PMID 27188386]; nickel atom [PMID 25583101]; valproic acid [PMID 27188386].
TRGC1 is in a complex with RORA.